LPL (Homo sapiens): relations recorded in Recon X
The pairs below are inferred automatically from reactions and complexes. Any citations are for those, not for the pair itself.

LPL catalyses a step that follows the step catalysed by DGAT1 [PMID 1969408, 11481335]; DGAT2 [PMID 1969408, 11481335, 15910848, 25164810, 25745068]; DGKA [PMID 1969408]; DGKB [PMID 1969408]; DGKD [PMID 1969408]; DGKG [PMID 1969408]; DGKH [PMID 1969408]; DGKI [PMID 1969408]; DGKQ [PMID 1969408]; DGKZ [PMID 1969408]; MOGAT1 [PMID 1969408]; MOGAT2 [PMID 1969408]; PLCB3 [PMID 1644792, 1969408, 2167438, 7607669, 7612006, 7633416 and 17 more]; PLCB4 [PMID 1644792, 1969408, 2167438, 7607669, 7612006, 7633416 and 17 more]; PLCD1 [PMID 1644792, 1969408, 2167438, 7607669, 7612006, 7633416 and 17 more]; PLCD3 [PMID 1644792, 1969408, 2167438, 7607669, 7612006, 7633416 and 17 more]; PLCD4 [PMID 1644792, 1969408, 2167438, 7607669, 7612006, 7633416 and 17 more]; PLCE1 [PMID 1644792, 1969408, 2167438, 7607669, 7612006, 7633416 and 17 more]; PLCG1 [PMID 1644792, 1969408, 2167438, 7607669, 7612006, 7633416 and 17 more]; PLCG2 [PMID 1644792, 1969408, 2167438, 7607669, 7612006, 7633416 and 17 more]; PLCH1 [PMID 1644792, 1969408, 2167438, 7607669, 7612006, 7633416 and 17 more]; PLCH2 [PMID 1644792, 1969408, 2167438, 7607669, 7612006, 7633416 and 17 more]; PLCL1 [PMID 1644792, 1969408, 2167438, 7607669, 7612006, 7633416 and 17 more]; PLCXD2 [PMID 1644792, 1969408, 2167438, 7607669, 7612006, 7633416 and 17 more]; PLCZ1 [PMID 1644792, 1969408, 2167438, 7607669, 7612006, 7633416 and 17 more].
LPL catalyses a step that follows the step catalysed by PLPP1 [PMID 1969408]; PLPP2 [PMID 1969408]; PLPP3 [PMID 1969408]; SGMS1 [PMID 1969408, 14685263].
LPL catalyses a step that precedes the step catalysed by CEPT1 [PMID 1969408, 10191259]; CHPT1 [PMID 1969408]; DGAT1 [PMID 1969408, 11481335]; DGAT2 [PMID 1969408, 11481335]; DGKA [PMID 1969408]; DGKB [PMID 1969408]; DGKD [PMID 1969408]; DGKG [PMID 1969408]; DGKH [PMID 1969408]; DGKI [PMID 1969408]; DGKQ [PMID 1969408]; DGKZ [PMID 1969408]; MGLL [PMID 1969408, 9495531]; MOGAT1 [PMID 1969408]; MOGAT2 [PMID 1969408]; SELENOI [PMID 1969408, 17132865].
LPL controls consumption of diglyceride [PMID 1969408]; triglyceride [PMID 1969408].
LPL controls production of diglyceride [PMID 1279089, 1969408, 3942763, 5057882, 8728311, 8732771 and 3 more].